A compound

Properties:
* Formula: C15H22O
* Exact mass: 218.1671
* Mol weight: 218.33

Reactions:
* 10-Hydroxy-alpha-humulene + NAD+ <=> this compound + NADH + H+ (R09988, EC 1.1.1.326)

Name of this compound: Zerumbone
KEGG compound C20262

Cross-references:
* CAS: 471-05-6
* PubChem: 163312002
* ChEBI: 63892
